# tyrosine-protein kinase Src
KEGG ortholog K05704
Symbol: SRC
EC: 2.7.10.2

Pathways:
  EGFR tyrosine kinase inhibitor resistance (map01521)
  Endocrine resistance (map01522)
  ErbB signaling pathway (map04012)
  MAPK signaling pathway - fly (map04013)
  Rap1 signaling pathway (map04015)
  Chemokine signaling pathway (map04062)
  Hormone signaling (map04081)
  Mitophagy - animal (map04137)
  Endocytosis (map04144)
  Axon guidance (map04360)
  VEGF signaling pathway (map04370)
  Focal adhesion (map04510)
  IgSF CAM signaling (map04517)
  Integrin signaling (map04518)
  Adherens junction (map04520)
  Tight junction (map04530)
  Gap junction (map04540)
  Platelet activation (map04611)
  Neutrophil extracellular trap formation (map04613)
  C-type lectin receptor signaling pathway (map04625)
  GABAergic synapse (map04727)
  Inflammatory mediator regulation of TRP channels (map04750)
  Regulation of actin cytoskeleton (map04810)
  GnRH signaling pathway (map04912)
  Estrogen signaling pathway (map04915)
  Prolactin signaling pathway (map04917)
  Thyroid hormone signaling pathway (map04919)
  Oxytocin signaling pathway (map04921)
  Relaxin signaling pathway (map04926)
  Bacterial invasion of epithelial cells (map05100)
  Epithelial cell signaling in Helicobacter pylori infection (map05120)
  Pathogenic Escherichia coli infection (map05130)
  Shigellosis (map05131)
  Yersinia infection (map05135)
  Tuberculosis (map05152)
  Hepatitis B (map05161)
  Human cytomegalovirus infection (map05163)
  Kaposi sarcoma-associated herpesvirus infection (map05167)
  Herpes simplex virus 1 infection (map05168)
  Viral carcinogenesis (map05203)
  Proteoglycans in cancer (map05205)
  Chemical carcinogenesis - receptor activation (map05207)
  Chemical carcinogenesis - reactive oxygen species (map05208)
  Bladder cancer (map05219)
  Lipid and atherosclerosis (map05417)
  Fluid shear stress and atherosclerosis (map05418)

Diseases:
  Colorectal cancer (H00020)
  Thrombocytopenia (THC) (H00978)

Functional classification:
  KEGG Orthology (KO) > Brite Hierarchies > Protein families: metabolism > Protein kinases
  KEGG Orthology (KO) > Brite Hierarchies > Protein families: genetic information processing > Membrane trafficking
  Enzymes > 2. Transferases > 2.7  Transferring phosphorus-containing groups > 2.7.10  Protein-tyrosine kinases > 2.7.10.2  non-specific protein-tyrosine kinase
  Protein kinases > Non-receptor tyrosine kinases > SRC family
  Membrane trafficking > Exocytosis > Calcium ion-dependent exocytosis > Kinases and associated proteins
  Membrane trafficking > Endocytosis > Clathrin-mediated endocytosis > Kinases
  Membrane trafficking > Endocytosis > Lipid raft mediated endocytosis > Caveolin-mediated endocytosis
  Membrane trafficking > Endocytosis > Macropinocytosis > Kinases

Genes in model organisms:
  Homo sapiens (human): SRC
  Mus musculus (house mouse): Src
  Drosophila melanogaster (fruit fly): Src64B
  Caenorhabditis elegans (nematode): src-1
  Rattus norvegicus (rat): Src
  Danio rerio (zebrafish): src

Cross-references:
  GO: 0004715

References:
  Martinez R et al. Neuronal pp60c-src contains a six-amino acid insertion relative to its non-neuronal counterpart. Science 237:411-5 (1987) PMID:2440106
